ATG13-RB1CC1-ULK1 complex
Homo sapiens, CORUM

Synonyms: ULK1-ATG13-RB1CC1 complex; ULK1-ATG13-FIP200 complex
Functions: autophagy; autophagosome organization
Cell line: HEK293A cells
Purification: coimmunoprecipitation
Reference: PMID 18936157

Subunits (3):
- ATG13 (autophagy related 13): Autophagy-related protein 13
- RB1CC1 (RB1 inducible coiled-coil 1): RB1-inducible coiled-coil protein 1
- ULK1 (unc-51 like autophagy activating kinase 1): Serine/threonine-protein kinase ULK1
